Organism: Pelobacter propionicus (strain DSM 2379 / NBRC 103807 / OttBd1)

Sub-pathway: glycine from L-serine
Step 1 of 1: Serine hydroxymethyltransferase, gene glyA (Ppro_1748), UniProt A1APU0, EC 2.1.2.1
  (6R)-5,10-methylene-5,6,7,8-tetrahydrofolate + glycine + H2O = (6S)-5,6,7,8-tetrahydrofolate + L-serine [RHEA:15481]
  Cofactors: pyridoxal 5'-phosphate
  Location: Cytoplasm
  Evidence for the pathway: by sequence model

Pathway: glycine biosynthesis (amino-acid biosynthesis) in Pelobacter propionicus (strain DSM 2379 / NBRC 103807 / OttBd1).
